Cyanoamino acid metabolism in an organism that the file does not name
Subsystem of OptFlux repository model iMA871, a genome-scale metabolic model of an organism that the file does not name. It holds 2 reactions and 8 genes.

1. Nitrilase (458), EC 3.5.5.1
   gamma-Amino-gamma-cyanobutanoate_C5H8N2O2 => NH3_H3N + L-Glutamate_C5H9NO4  (cytoplasm)
   Genes: ((((((g41410 or g35944) or g170270) or g175987) or g52578) or g141873) or g40928) or g211815

2. Nitrilase (457), EC 3.5.5.1
   alpha-Aminopropiononitrile_C3H6N2 => L-Alanine_C3H7NO2 + NH3_H3N  (cytoplasm)
   Genes: ((((((g41410 or g35944) or g170270) or g175987) or g52578) or g141873) or g40928) or g211815

Genes: g41410, g35944, g170270, g175987, g52578, g141873, g40928, g211815